Organism: Homo sapiens

Regulation collected from pathway and interaction resources:
AR (Androgen receptor) regulates transcription of [this gene product] [HTRIdb; PMID 20610535]

Intercellular roles and location: cell surface, plasma membrane transmembrane, transmembrane, transmembrane predicted

Target: SMIM11
Identifier: P58511
Protein name: Small integral membrane protein 11